MNXR112100: (S)-3-methyl-2-oxopentanoate:ferredoxin oxidoreductase (decarboxylating; CoA-2-methylbutanoylating)

Reaction: (S)-3-methyl-2-oxopentanoate + 2 an oxidized ferredoxin [iron-sulfur] cluster + CoA = (2S)-2-methylbutanoyl-CoA + CO2 + 2 a reduced ferredoxin [iron-sulfur] cluster + H(+)
Mass and charge balanced.
Compounds:
- (S)-3-methyl-2-oxopentanoate (MNXM1363845; chebi:35146), C6H9O3, charge -1, SMILES CC[C@H](C)C(=O)C(=O)[O-]
- an oxidized ferredoxin [iron-sulfur] cluster (MNXM178; metacycM:Oxidized-ferredoxins), Fe2S2*8, charge 2, SMILES [*][*][Fe+3]1([*][*])[S-2][Fe+3]([*][*])([*][*])[S-2]1
- CoA (MNXM727276; chebi:57287), C21H32N7O16P3S, charge -4, SMILES CC(C)(COP(=O)([O-])OP(=O)([O-])OC[C@H]1O[C@@H](N2C=NC3=C2N=CN=C3N)[C@H](O)[C@@H]1OP(=O)([O-])[O-])[C@@H](O)C(=O)NCCC(=O)NCCS
- (2S)-2-methylbutanoyl-CoA (MNXM1364163; chebi:88166), C26H40N7O17P3S, charge -4, SMILES CC[C@H](C)C(=O)SCCNC(=O)CCNC(=O)[C@H](O)C(C)(C)COP(=O)([O-])OP(=O)([O-])OC[C@H]1O[C@@H](N2C=NC3=C2N=CN=C3N)[C@H](O)[C@@H]1OP(=O)([O-])[O-]
- CO2 (MNXM13; chebi:16526), CO2, charge 0, SMILES O=C=O
- a reduced ferredoxin [iron-sulfur] cluster (MNXM169; metacycM:Reduced-ferredoxins), Fe2S2*8, charge 1, SMILES [*][*][Fe+2]1([*][*])[S-2][Fe+3]([*][*])([*][*])[S-2]1
- H(+) (MNXM1; mnx:PROTON), H, charge 1, SMILES [H+]
EC numbers: 1.2.7.7 (3-methyl-2-oxobutanoate dehydrogenase (ferredoxin))

The same reaction in each source database:
- KEGG R08567 ((S)-3-methyl-2-oxopentanoate:ferredoxin oxidoreductase (decarboxylating; CoA-2-methylbutanoylating)): (S)-3-Methyl-2-oxopentanoic acid + CoA + 2 Oxidized ferredoxin <=> (S)-2-Methylbutanoyl-CoA + CO2 + 2 Reduced ferredoxin + H+
- MetaCyc RXN-19503: (3S)-3-methyl-2-oxopentanoate + coenzyme A + 2 an oxidized ferredoxin [iron-sulfur] cluster <=> (2S)-2-methylbutanoyl-CoA + CO2 + 2 a reduced ferredoxin [iron-sulfur] cluster + H+
- ModelSEED rxn14109 ((S)-3-methyl-2-oxopentanoate:ferredoxin oxidoreductase (decarboxylating; CoA-2-methylbutanoylating); (S)-3-methyl-2-oxopentanoate:ferredoxin oxidoreductase (decarboxylating; (S)-3-methyl-2-oxopentanoate:ferredoxin oxidoreductase(decarboxylating; CoA-2-methylbutanoylating); R08567): CoA + 3MOP + 2 Oxidizedferredoxin = CO2 + H+ + 2-Methylbutyryl-CoA + 2 Reducedferredoxin
- ModelSEED rxn39909 ((S)-3-methyl-2-oxopentanoate:ferredoxin oxidoreductase (decarboxylating; CoA-2-methylbutanoylating)): CoA + 3MOP + 2 Oxidizedferredoxin = CO2 + H+ + 2 Reducedferredoxin + (S)-2-Methylbutanoyl-CoA
